Text mining of the figure suggests these Homo sapiens genes: BDNF, PTEN, ARC, RHEB, UBE3A, MECP2

Caption: The epigenetic and transcriptional regulator MeCP2 controls the expression of hundreds of different proteins, including BDNF. When BDNF binds to TrkB, its receptor, the resulting signaling pathways converge with pathways known to influence local protein synthesis. The RNA-binding protein FMRP is directly involved in suppressing the translation of mRNA, but other proteins implicated in ASDs, including hamartin and tuberin (the proteins encoded by TSC1 and TSC2), as well as PTEN are upstream signaling molecules that converge on this pathway. The synaptic organizing proteins from the Shank and neurexin/neuroligin families influence these pathways indirectly by affecting the localization and function of glutamate receptors. Similarly, the ubiquitin protein ligase Ube3a normally suppresses the internalization of AMPA receptors, thereby affecting neuronal signaling and plasticity.
Paper: Monogenic Mouse Models of Autism Spectrum Disorders: Common Mechanisms and Missing Links. Samuel W. Hulbert, et al. Neuroscience. ;321:3-23. PMC4803542, Figure
Pathway figure: Monogenic Mouse Models of Autism Spectrum Disorders: Common Mechanisms and Missing Links
